Reaction: cis-37-C59oyl-ACP (MNXM11001) + S-adenosyl-L-methionine (MNXM1363767) = cis-37-C60oyl-ACP (MNXM11002) + S-adenosyl-L-homocysteine (MNXM1102167)
Not balanced or not checked.
Compounds:
- cis-37-C59oyl-ACP (MNXM11001; seedM:cpd16929)
- S-adenosyl-L-methionine (MNXM1363767; chebi:59789), C15H23N6O5S, charge 1, SMILES C[S+](CC[C@H]([NH3+])C(=O)[O-])C[C@H]1O[C@@H](N2C=NC3=C2N=CN=C3N)[C@H](O)[C@@H]1O
- cis-37-C60oyl-ACP (MNXM11002; seedM:cpd16930)
- S-adenosyl-L-homocysteine (MNXM1102167; chebi:57856), C14H20N6O5S, charge 0, SMILES NC1=NC=NC2=C1N=CN2[C@@H]1O[C@H](CSCC[C@H]([NH3+])C(=O)[O-])[C@@H](O)[C@H]1O

The same reaction in each source database:
- ModelSEED: S-Adenosyl-L-methionine + cis-37-C59oyl-ACP = S-Adenosyl-homocysteine + H+ + cis-37-C60oyl-ACP

Names: methoxylation-2-for-methoxy-meroacid-1; MET4MMER1

Source identifiers: ModelSEED rxn13495
MetaNetX MNXR137537
